Pathway figure: Epithelial-to-mesenchymal transition in the development of endometriosis
Paper: Epithelial-to-mesenchymal transition in the development of endometriosis. Yan-Meng Yang, et al. Oncotarget. 2017 Jun 20;8(25):41679-41689. PMC5522315, F3
Candidate Homo sapiens genes, from OCR of the figure and alias matching: SOX2, APC, CDH1, CTNNB1, SMAD4, SMAD2, SMAD3, GSK3B

Caption: TGF-β signal is involved in many steps of Wnt signaling pathway, which ultimately accumulate β-catenin and then promote the EMT and fibrosis. TGF-β mediates decreased expression of Wnt antagonist Dickkopf-1 via p38 dependent manner, meanwhile, TGF-β stimulates Wnt signaling by inhibiting GSK-3β or promoting Smad4 and Smad2/3 complex to increase β-catenin both in cytoplasm and nucleus. TGF-β signal is also activated by SOX2 through the repression of TIF1γ. Besides, SOX2 could promote the Wnt signaling pathway by transcriptionally increasing the expression of β-catenin and enhancing the nucleus relocation process.
